MNXR121590: reaction in the MetaNetX namespace

Reaction: UDP (MNXM1102128) + beta-D-galactosyl-deoxycholate (MNXM167290) = UDP-alpha-D-galactose (MNXM1104754) + deoxycholate (MNXM738432)
Mass and charge balanced.
Compounds:
- UDP (MNXM1102128; chebi:58223), C9H11N2O12P2, charge -3, SMILES O=C1C=CN([C@@H]2O[C@H](COP(=O)([O-])OP(=O)([O-])[O-])[C@@H](O)[C@H]2O)C(=O)N1
- beta-D-galactosyl-deoxycholate (MNXM167290; metacycM:CPD-19689), C30H50O9, charge 0, SMILES C[C@H](CCC(=O)O[C@@H]1O[C@H](CO)[C@H](O)[C@H](O)[C@H]1O)[C@H]1CC[C@H]2[C@@H]3CC[C@@H]4C[C@H](O)CC[C@]4(C)[C@H]3C[C@H](O)[C@]12C
- UDP-alpha-D-galactose (MNXM1104754; chebi:66914), C15H22N2O17P2, charge -2, SMILES O=C1C=CN([C@@H]2O[C@H](COP(=O)([O-])OP(=O)([O-])O[C@H]3O[C@H](CO)[C@H](O)[C@H](O)[C@H]3O)[C@@H](O)[C@H]2O)C(=O)N1
- deoxycholate (MNXM738432; chebi:23614), C24H39O4, charge -1, SMILES C[C@H](CCC(=O)[O-])[C@H]1CC[C@H]2[C@@H]3CC[C@@H]4C[C@H](O)CC[C@]4(C)[C@H]3C[C@H](O)[C@]12C
EC numbers: 2.4.1.M19

The same reaction in each source database:
- MetaCyc RXN-18315: UDP-alpha-D-galactose + deoxycholate => beta-D-galactosyl-deoxycholate + UDP
- ModelSEED rxn47163: H+ + Deoxycholate + UDP-D-galactopyranose = UDP + beta-D-galactosyl-deoxycholate
